Reaction: D-mannose (MNXM1364107) + an acyl phosphate (MNXM1999) = alpha-D-mannose 6-phosphate (MNXM1364108) + Carboxylic acid (MNXM739620)
Not balanced or not checked.

The same reaction in each source database:
- ModelSEED: D-Mannose + Acyl phosphate = Carboxylic acid + H+ + D-mannose-6-phosphate

Names: acyl-phosphate:D-mannose phosphotransferase; R08405; acyl-phosphate--hexose phosphotransferase
EC numbers: 2.7.1.61 (acyl-phosphate--hexose phosphotransferase)
Source identifiers: ModelSEED rxn11914
MetaNetX MNXR150249
